flavokermesate (cpd38882) in ModelSEED biochemistry

formula C16H9O7, charge -1; SMILES Cc1c(C(=O)[O-])c(O)cc2c1C(=O)c1c(O)cc(O)cc1C2=O; InChIKey DDTNCHWMNZLWKO-UHFFFAOYSA-M

Synonyms: 3,6,8-trihydroxy-1-methyl-9,10-dioxo-9,10-dihydroanthracene-2-carboxylate; flavokermesic acid; flavokermesic acid(1-); laccaic acid D; laccaic acid D(1-)

MetaCyc CPD-23440; ChEBI 149532

Formed in:
- O2 + laccaic acid anthrone => H2O + flavokermesate (rxn58464)
Consumed in:
- UDP-glucose + flavokermesate => UDP + 2 H+ + flavokermesate 7-C-beta-D-glucoside (rxn55527)
- O2 + flavokermesate <=> kermesate (rxn60637)